ModelSEED model template for microbial. Each reaction is followed by the functional roles that bring it into a model.

S-Adenosyl-L-methionine + H+ + Cobalt-precorrin 2 <=> S-Adenosyl-homocysteine + Cobalt-precorrin 3 (rxn04046; conditional)
  requires: Cobalt-precorrin-2 C20-methyltransferase (EC 2.1.1.130)
NADP + S-(Hydroxymethyl)glutathione <=> NADPH + H+ + S-Formylglutathione (rxn04938; conditional)
  requires: Glutathione-dependent formaldehyde dehydrogenase (EC 1.2.1.1) OR S-(hydroxymethyl)glutathione dehydrogenase (EC 1.1.1.284)
S-Adenosyl-L-methionine + UroporphyrinogenIII <=> S-Adenosyl-homocysteine + H+ + Precorrin 1 (rxn05005; conditional)
  requires: Uroporphyrinogen-III methyltransferase (EC 2.1.1.107)
S-Adenosyl-L-methionine + Precorrin 1 <=> S-Adenosyl-homocysteine + Precorrin 2 (rxn05006; conditional)
  requires: Uroporphyrinogen-III methyltransferase (EC 2.1.1.107)
ATP + CoA + H+ + fa1 => PPi + AMP + fa1coa (rxn05247; conditional)
  requires: Long-chain-fatty-acid--CoA ligase (EC 6.2.1.3)
ATP + CoA + H+ + fa4 => PPi + AMP + fa4coa (rxn05248; conditional)
  requires: Long-chain-fatty-acid--CoA ligase (EC 6.2.1.3)
ATP + CoA + H+ + fa3 => PPi + AMP + fa3coa (rxn05249; conditional)
  requires: Long-chain-fatty-acid--CoA ligase (EC 6.2.1.3)
ATP + CoA + H+ + fa6 => PPi + AMP + fa6coa (rxn05250; conditional)
  requires: Long-chain-fatty-acid--CoA ligase (EC 6.2.1.3)
ATP + CoA + H+ + fa12 => PPi + AMP + fa12coa (rxn05251; conditional)
  requires: Long-chain-fatty-acid--CoA ligase (EC 6.2.1.3)
ATP + CoA + H+ + fa11 => PPi + AMP + fa11coa (rxn05252; conditional)
  requires: Long-chain-fatty-acid--CoA ligase (EC 6.2.1.3)
ATP + CoA + Myristic acid => PPi + AMP + Myristoyl-CoA (rxn05736; conditional)
  requires: Long-chain-fatty-acid--CoA ligase (EC 6.2.1.3)
S-Adenosyl-L-methionine + S + Dethiobiotin => L-Methionine + H+ + BIOT + 5'-Deoxyadenosine (rxn08180; conditional)
  requires: Biotin synthase (EC 2.8.1.6)
H2O [inside] + ATP [inside] + BIOT [outside] => ADP [inside] + Phosphate [inside] + H+ [inside] + BIOT [inside] (rxn05223; conditional)
  requires: Substrate-specific component BioY of biotin ECF transporter
3 Fumarate + ProtoporphyrinogenIX <=> 3 Succinate + Protoporphyrin (rxn09180; conditional)
  requires: Protoporphyrinogen IX oxidase, oxygen-independent, HemG (EC 1.3.-.-)
ATP + CoA + H+ + octadecenoate => PPi + AMP + Octadecenoyl-CoA (rxn09448; conditional)
  requires: Long-chain-fatty-acid--CoA ligase (EC 6.2.1.3)
ATP + CoA + ocdca => PPi + AMP + strcoa (rxn09449; conditional)
  requires: Long-chain-fatty-acid--CoA ligase (EC 6.2.1.3)
ATP + CoA + H+ + hexadecenoate => PPi + AMP + Hexadecenoyl-CoA (rxn09450; conditional)
  requires: Long-chain-fatty-acid--CoA ligase (EC 6.2.1.3)
H2O + 2 ATP + 2 L-Glutamine + Hydrogenobyrinate <=> 2 ADP + PPi + 2 L-Glutamate + H+ + Hydrogenobyrinate diamide (rxn11544; conditional)
  requires: Cobyrinic acid A,C-diamide synthase
ATP + L-Glutamate + 10-Formyltetrahydrofolate => ADP + Phosphate + H+ + 10-Formyl-THF-L-glutamate (rxn01210; conditional)
  requires: Folylpolyglutamate synthase (EC 6.3.2.17) AND Dihydrofolate synthase (EC 6.3.2.12)
0.5 O2 + H+ + Precorrin 3A <=> Precorrin 3B (rxn11545; conditional)
  requires: Cobalamin biosynthesis protein CobG
H2O + NAD + Mg-Protoporphyrin IX 13-monomethyl ester <=> NADH + H+ + 13(1)-Hydroxy-Mg-protoporphyrin IX 13-monomethyl ester (rxn11940; conditional)
  requires: Mg-protoporphyrin IX monomethyl ester oxidative cyclase (anaerobic) (EC 1.14.13.81)
NAD + 13(1)-Hydroxy-Mg-protoporphyrin IX 13-monomethyl ester <=> NADH + H+ + 13(1)-Oxo-Mg-protoporphyrin IX 13-monomethyl ester (rxn11941; conditional)
  requires: Mg-protoporphyrin IX monomethyl ester oxidative cyclase (anaerobic) (EC 1.14.13.81)
NAD + 13(1)-Oxo-Mg-protoporphyrin IX 13-monomethyl ester <=> NADH + H+ + Divinylprotochlorophyllide (rxn11942; conditional)
  requires: Mg-protoporphyrin IX monomethyl ester oxidative cyclase (anaerobic) (EC 1.14.13.81)
H2O [inside] + ATP [inside] + Vitamin B12 [outside] => ADP [inside] + Phosphate [inside] + H+ [inside] + Vitamin B12 [inside] (rxn05187; conditional)
  requires: Vitamin B12 ABC transporter, ATPase component BtuD AND Vitamin B12 ABC transporter, permease component BtuC AND Vitamin B12 ABC transporter, B12-binding component BtuF
H2O [inside] + ATP [inside] + Vitamin B12r [outside] => ADP [inside] + Phosphate [inside] + H+ [inside] + Vitamin B12r [inside] (rxn05515; conditional)
  requires: Vitamin B12 ABC transporter, ATPase component BtuD AND Vitamin B12 ABC transporter, permease component BtuC AND Vitamin B12 ABC transporter, B12-binding component BtuF

Name of this pathway: Cofactors, Vitamins, Prosthetic Groups, Pigments